Appetite Depressants
Homo sapiens, Comparative Toxicogenomics Database, MeSH D001067

Effects on cell and tissue processes:
- Appetite Depressants results in increased regulation of blood pressure, in Pulmonary Artery (PMID 16129789)
